tRNA modification GTPase MnmE (gene MNME, UniProt A7ZCZ1, HMDBP13532)

Organism: Campylobacter concisus 13826
EC: 3.6.-.-
Specific function: Exhibits a very high intrinsic GTPase hydrolysis rate. Involved in the addition of a carboxymethylaminomethyl (cmnm) group at the wobble position (U34) of certain tRNAs, forming tRNA-cmnm(5)s(2)U34.
Domains: MMR_HSR1 (PF01926), TrmE_N (PF10396), MnmE_helical (PF12631)

Associated metabolites:
Formyltetrahydrofolate

Gene Ontology:
Biological process: tRNA modification
Cellular component: cytoplasm
Molecular function: metal ion binding; GTPase activity; GTP binding